Ibrahim2008_MCC_assembly_model_KDM (BioModels BIOMD0000000193)

Organism: Homo sapiens
Publication: PMID 18675311
Annotated as: Reactome REACT_2137.2, GO:0007094, KEGG hsa04110

BioSystems (2007), doi:10.1016/j.biosystems.2008.06.007

In-silico study of kinetochore control, amplification, and inhibition effects in MCC assembly


Bashar Ibrahim, Eberhard Schmitt, Peter Dittrich, Stephan Diekmann
This is the kinetochore dependent MCC model (KDM) from the article. For the kinetochore independent MCC model (KIM) replace u*k4f in R4 by k4f and u*k5f in R5 by k5f .

Compartments: Cytoplasm (size 1) GO:0005737

Species
- Mad1:C-Mad2: symbol Mad1_CMad2; initial 5e-08; UniProt Q13257 MAD2L1; UniProt Q9Y6D9 MAD1L1
- O-Mad2: symbol OMad2; initial 1.3e-07; UniProt Q13257 MAD2L1. Open conformation of Mad2
- Mad1:C-Mad2:O-Mad2*: symbol Mad1_CMad2_OMad2; initial 0; UniProt Q13257 MAD2L1; UniProt Q9Y6D9 MAD1L1
- Cdc20: initial 2.2e-07; UniProt Q12834 CDC20
- Cdc20:C-Mad2: symbol Cdc20_CMad2; initial 0; UniProt Q13257 MAD2L1; UniProt Q12834 CDC20
- Bub3:BubR1: symbol Bub3_BubR1; initial 1.3e-07; UniProt O43684 BUB3; UniProt O60566 BUB1B
- MCC: initial 0; GO:0033597; UniProt O60566 BUB1B; UniProt Q13257 MAD2L1; UniProt Q12834 CDC20; UniProt O43684 BUB3
- Bub3:BubR1:Cdc20: symbol Bub3_BubR1_Cdc20; initial 0; UniProt Q12834 CDC20; UniProt O60566 BUB1B; UniProt O43684 BUB3

Reactions
1. R1 (non-covalent binding): Mad1:C-Mad2 + O-Mad2 <=> Mad1:C-Mad2:O-Mad2*
   rate = Cytoplasm * (u * k1f * Mad1_CMad2 * OMad2 - k1r * Mad1_CMad2_OMad2)
   GO:0032092, GO:0043241, GO:0006461
2. R2 (biochemical reaction): Mad1:C-Mad2:O-Mad2* + Cdc20 => Mad1:C-Mad2 + Cdc20:C-Mad2
   rate = Cytoplasm * u * k2f * Mad1_CMad2_OMad2 * Cdc20
   GO:0032092, GO:0006461
3. R3 (dissociation): Cdc20:C-Mad2 => Cdc20 + O-Mad2
   rate = Cytoplasm * k3f * Cdc20_CMad2
   GO:0043241
4. R4 (non-covalent binding): Cdc20:C-Mad2 + Bub3:BubR1 <=> MCC
   rate = Cytoplasm * (u * k4f * Cdc20_CMad2 * Bub3_BubR1 - k4r * MCC)
   Reactome REACT_36.2, GO:0006461, GO:0043241
5. R5 (non-covalent binding): Bub3:BubR1 + Cdc20 <=> Bub3:BubR1:Cdc20
   rate = Cytoplasm * (u * k5f * Bub3_BubR1 * Cdc20 - k5r * Bub3_BubR1_Cdc20)
   GO:0006461, GO:0043241
6. R6 (non-covalent binding): O-Mad2 + Cdc20 => Cdc20:C-Mad2
   rate = Cytoplasm * kf6 * OMad2 * Cdc20
   GO:0006461

Parameters
k3f = 0.01 per second; kf6 = 1000 liter per mole per second; k5f = 10000 liter per mole per second; k5r = 0.2 per second; k2f = 1e+07 liter per mole per second; k1f = 200000 liter per mole per second; k1r = 0.2 per second; k4f = 1e+07 liter per mole per second; k4r = 0.02 per second; u = 1; const_val_0 = 0; const_val_1 = 1

Events
- Microtubule attachment: when time > 2000, set u = const_val_0